autoinducer AI-2 degradation

Organisms with evidence: Escherichia coli str. K-12 substr. MG1655
Source: MetaCyc

Identifier: PWY0-1569
Synonyms: (S)-4,5-dihydroxypentane-2,3-dione degradation; autoinducer 2 degradation; AI-2 degradation
Pathway class: Secondary Metabolite Degradation
Expected taxonomic range: Bacteria

Reaction steps:
1. autoinducer 2 + ATP => H+ + (4S)-4-hydroxy-5-phosphooxypentane-2,3-dione + ADP (EC 2.7.1.189; RXN0-5461)
   enzyme: autoinducer-2 kinase [Escherichia coli], encoded by lsrK (b1511); inhibited by PTSH-MONOMER (mixed); located in cytosol
2. (4S)-4-hydroxy-5-phosphooxypentane-2,3-dione => 3-hydroxy-5-phosphooxypentane-2,4-dione (EC 5.3.1.32; RXN-15216)
   enzyme: (4S)-4-hydroxy-5-phosphonooxypentane-2,3-dione isomerase [Escherichia coli], encoded by lsrG (b1518); located in cytosol
3. 3-hydroxy-5-phosphooxypentane-2,4-dione + coenzyme A => glycerone phosphate + acetyl-CoA (EC 2.3.1.245; RXN-15943)
   enzyme: 3-hydroxy-2,4-pentadione 5-phosphate thiolase [Escherichia coli], encoded by lsrF (b1517); located in cytosol

Genes (3): lsrK, lsrG, lsrF
